Ubiquitin conjugating enzymes E2
Organism: Homo sapiens
Source: HGNC, mainclass

Members (39):
- AKTIP, BIRC6, CDC34, UBE2A, UBE2B, UBE2C, UBE2D1, UBE2D2, UBE2D3, UBE2D4, UBE2E1, UBE2E2, UBE2E3, UBE2F, UBE2G1, UBE2G2, UBE2H, UBE2I, UBE2J1, UBE2J2, UBE2K, UBE2L3, UBE2L5, UBE2L6, UBE2M, UBE2N, UBE2NL, UBE2O, UBE2Q1, UBE2Q2, UBE2QL1, UBE2R2, UBE2S, UBE2T, UBE2U, UBE2V1, UBE2V2, UBE2W, UBE2Z